Kinetic measurements of one enzymatic reaction
Escherichia coli: phosphoribosylglycinamide formyltransferase (EC 2.1.2.2), purN (P08179). Source: Subcloning, characterization, and affinity labeling of Escherichia coli glycinamide ribonucleotide transformylase (PMID 2185839).
  - forward direction; recombinant; 26 °C; Km(10-Formylfolate) 0.0006 ± 0.0004 M, kcat/Km(10-Formylfolate) 20 M^-1 s^-1, kcat 0.016 ± 0.012 s^-1, concentration(5'-Phosphoribosylglycinamide) 0.0002 M, concentration(unknown compound) 1e-09 to 5e-09 M

Reaction: 5'-Phosphoribosylglycinamide + 10-Formylfolate <-> 5'-Phosphoribosyl-N-formylglycinamide + Folate (SABIO-RK)